Panorama of the Intracellular Molecular Concert Orchestrated by Actinoporins, Pore-Forming Toxins from Sea Anemones
Panorama of the Intracellular Molecular Concert Orchestrated by Actinoporins, Pore-Forming Toxins from Sea Anemones. Carlos Alvarez, et al. Toxins (Basel). 2021 Aug;13(8):567. PMC8402351, F3

Schematic summary of the main signaling events triggered by StII on normal BHK cells and tumor Raji cells. Upon binding to the membrane, StII promotes Ca2+ release to the cytosol from the endoplasmic reticulum (ER) []; after pore organization in the membrane a decrease of K+ and increase of Ca2+ ions occurs in the cytosol. Sublytic doses of StII elicit activation of Erk1/2 and p38 MAPKs, leading to cell survival in BHK cells. This activation occurs in response to K+ depletion in cell cytosol []. In Raji cells, sublytic doses of StII activate the signaling pathway involving Erk1/2 and RIP1. This activation leads to cell death by a necrosis cell type of cell death with the participation of intracellular pathways. Lytic doses of StII provoke cell necrosis accompanied by blebbing. *: activated components.

Text mining of the figure suggests these Homo sapiens genes: COL2A1, ST11, UQCRFS1, RIPK1, RALBP1, KRR1, MAPK1, MAPK3, MAPK11, MAPK12, MAPK13, MAPK14, MAPK8, MAPK9, MAPK10, MAP2K7, MAP2K1, MAP2K2, EPHB2, CRK, AIMP2, GRAP2, AHSA1, POLDIP2
